Regulon: TreR regulon
Species: Colwellia psychrerythraea 34H
Database: RegPrecise 3
Biological process: Trehalose utilization
Effector: Trehalose
Regulator family: LacI
Regulator locus tag: CPS_0978
Regulog: TreR - Alteromonadales
Regulator type: Transcription factor
Regulation mode: repressor
Size: 5 genes in 4 operons
Method: comparative genomics reconstruction; positions are relative to the first gene's start codon

Regulated operons:
Operon CPS_0980-pgm2
  Sites: AAACACTATCGATTGCATAT at -133 (score 4.8); TTTTGCAAACGATTGCATAA at -76 (score 6.4)
  CPS_0980: Trehalose phosphorylase (EC 2.4.1.64)
  pgm2 (CPS_0979): Beta-phosphoglucomutase (EC 5.4.2.6)
Operon treT
  Sites: TTATGCAATCGTTTGCAAAA at -151 (score 6.4); ATATGCAATCGATAGTGTTT at -94 (score 4.8)
  treT (CPS_0981): Predicted trehalose permease, MFS family, FucP subfamily
Operon omp(Tre)
  Sites: CAATGCAATCGATTGTAAAA at -142 (score 5.9); CCTTGCAATCGATTGCATTA at -119 (score 6.1)
  omp(Tre) (CPS_0977): Trehalose-regulated TonB-dependent outer membrane receptor
Operon treR
  Sites: TAATGCAATCGATTGCAAGG at -94 (score 6.1); TTTTACAATCGATTGCATTG at -71 (score 5.9)
  treR (CPS_0978): Transcriptional regulator of trehalose utilization, LacI family
